Organism: Mus musculus
Source: CORUM
Purification: anti tag coimmunoprecipitation
Reference: PMID 9009205

Subunits (4):
- Phc1 (polyhomeotic 1): Polyhomeotic-like protein 1
- Cbx2 (chromobox 2): Chromobox protein homolog 2
- Bmi1 (Bmi1 proto-oncogene, polycomb ring finger): Polycomb complex protein BMI-1
- Pcgf2 (polycomb group ring finger 2): Polycomb group RING finger protein 2

Complex: Polycomb repressive complex 1
Synonyms: PRC1 complex; Polycomb repressive complex (Bmi1, Mel18, Rae28, M33)
Functions: negative regulation of transcription, DNA-templated; nucleus; histone methylation
